OR10K1 (olfactory receptor, family 10, subfamily K, member 1)
Signalling relations curated in SPIKE. Organism: Homo sapiens.

- Member of: Olfactory receptors-F10 (family)